EC 1.3.1.51: 2'-hydroxydaidzein reductase (BRENDA)
Reaction: 2'-hydroxy-2,3-dihydrodaidzein + NADP+ = 2'-Hydroxydaidzein + NADPH + H+
Class: Oxidoreductases > Acting on the CH-CH group of donors > With NAD+ or NADP+ as acceptor
Synonyms: Reductase, 2'-hydroxydaidzein, NADPH:2'-hydroxydaidzein oxidoreductase, HDR
KEGG pathways: Biosynthesis of secondary metabolites; Isoflavonoid biosynthesis
MetaCyc pathways: (-)-glycinol biosynthesis; (-)-medicarpin biosynthesis; coumestrol biosynthesis; kievitone biosynthesis

Fischer, D.; Ebenau-Jehle, C.; Grisebach, H. Phytoalexin synthesis in soybean: purification and characterization of NADPH: 2'-hydroxydaidzein oxidoreductase from elicitor-challenged soybean cell culture (1990), Arch. Biochem. Biophys., 276, 390-395.
Organisms: Glycine max
Natural substrates and products: specific role in the biosynthesis of glyceollin
Substrates and products: 2'-Hydroxydaidzein + NADH -> 2'-Hydroxydihydrodaidzein + NAD+ (8% of the reaction with NADP+); 2'-Hydroxydaidzein + NADPH -> 2'-Hydroxydihydrodaidzein + NADP+; 2'-Hydroxyformomonetin + NADPH -> 2'-Hydroxydihydroformonetin + NADP+; 2'-Hydroxygenistein + NADPH -> 2'-Hydroxydihydrogenistein + NADP+ (10% of the reaction relative to 2'-hydroxydaidzein); no activity with: biochanin A, daidzein, genistein, apigenin, kaempferol, quercetin
KM: 0.05 mM for 2'-Hydroxydaidzein; 0.056 mM for NADPH; 0.06 mM for 2'-Hydroxyformomonetin
Source tissue: cell culture (elicitor-induced)
Subunits: monomer (1 * 34700, SDS-PAGE)
Molecular weight: 34700 Da (gel filtration)
pH optimum: 7
pH range: 5.5-9 (pH 5.5: about 40% of maximal activity, pH 9.0: about 45% of maximal activity)